Olfr335-ps (MGI:MGI:3030169)
GO-CAM causal activity model. Organism: Mus musculus.

Annotated activities:
- Or1j8 acts causally upstream of or within G protein-coupled receptor signaling pathway [sequence alignment: PMID 14611657]
- Or1j8 acts causally upstream of or within sensory perception of smell [sequence alignment: PMID 14611657]
- Or1j8 has olfactory receptor activity [sequence alignment: PMID 14611657]
Other statements:
- Or1j8 (located in membrane) [sequence alignment: PMID 14611657]